Regulator: REST
Type: protein
Organism: Homo sapiens
Identifier: Q13127
Protein name: RE1-silencing transcription factor

Targets:
REST down-regulates Epigenetic_regulation (phenotype) (indirect). PMID 17453016
REST is a component of REST-CoREST (complex). PMID 20080105
REST represses the expression of BDNF by transcriptional regulation (indirect). PMID 21832040
REST represses the expression of CARTPT by transcriptional regulation (indirect). PMID 18485095
REST represses the expression of HCN1 by transcriptional regulation. PMID 21905079
REST represses the expression of PENK by transcriptional regulation (indirect). PMID 21832040
REST represses the expression of SCN2A by transcriptional regulation (indirect). PMID 10449787